(S)-N-methylcoclaurine,[reduced NADPH---hemoprotein reductase]:oxygen oxidoreductase (3'-hydroxylating)
KEGG reaction R05732

Equation:
(S)-N-Methylcoclaurine + [Reduced NADPH---hemoprotein reductase] + Oxygen <=> 3'-Hydroxy-N-methyl-(S)-coclaurine + [Oxidized NADPH---hemoprotein reductase] + H2O

Compounds:
H2O (C00001, H2O)
Oxygen (C00007, O2)
[Reduced NADPH---hemoprotein reductase] (C03024)
[Oxidized NADPH---hemoprotein reductase] (C03161)
(S)-N-Methylcoclaurine (C05176, C18H21NO3)
3'-Hydroxy-N-methyl-(S)-coclaurine (C05202, C18H21NO4)

Substrate-product pairs:
(S)-N-Methylcoclaurine / 3'-Hydroxy-N-methyl-(S)-coclaurine (RC00046)

Pathways:
Isoquinoline alkaloid biosynthesis (map00950)
Metabolic pathways (map01100)
Biosynthesis of secondary metabolites (map01110)

Modules:
Reticuline biosynthesis, dopamine + 4HPAA => (S)-reticuline (M00943)

Enzymes:
N-methylcoclaurine 3'-monooxygenase (EC 1.14.14.102)

Orthologs:
N-methylcoclaurine 3'-monooxygenase (CYP80B1, K13385)

Cross-references:
RHEA: 16652
